Organism: Homo sapiens

Regulation collected from pathway and interaction resources:
- SDHAF2 (Succinate dehydrogenase assembly factor 2, mitochondrial) acts on [this gene product] [ACSN, HINT, IntAct; PMID 19628817, 26496610, 32887801, 33961781, 38212624]
- FGR (Tyrosine-protein kinase Fgr) acts on [this gene product] [REACH, SIGNOR, Sparser, iPTMnet; PMID 17997986, 19644226, 22823520]
- MYC (Myc proto-oncogene protein) activates [this gene product] [SPIKE; PMID 17093053]
- SRC (Proto-oncogene tyrosine-protein kinase Src) activates [this gene product] [PhosphoSite, REACH, SIGNOR, iPTMnet; PMID 22823520]
- Signalling regulators without a cited paper, each inhibits [this gene product]: HTT [KEGG]
- hsa-let-7a targets the mRNA of [this gene product] [miRTarBase; PMID 33446221]
- Phosphorylation at Tyr215 by SRC [PhosphoSite, REACH, SIGNOR; PMID 22823520]
- Phosphorylation at Tyr543 by FGR [REACH, SIGNOR, Sparser; PMID 17997986, 19644226, 22823520]
- Phosphorylation at Tyr604 by FGR [REACH, SIGNOR, Sparser; PMID 17997986, 19644226, 22823520]
- Binding partners, no direction known: CFTR [HINT, IntAct; PMID 26618866, 29924966, 35156780]; SDHB [HINT, IntAct; PMID 24606901, 26749241, 33961781, 37098072, 19688755]

Intercellular roles and location: intracellular

Target: SDHA
Identifier: P31040
Protein name: Succinate dehydrogenase [ubiquinone] flavoprotein subunit, mitochondrial